Possible Homo sapiens genes, matched automatically to the figure's text: NPS, RAC1, OSM, EBP, RUNX2, BMP2, MMP13, NFATC1, 100187907, OSCAR

Caption: Various molecular mechanism of the osteogenic and osteoclastogenic function through cellular uptake of GNPs and functionalized GNPs. Osteogenic differentiation of MSCs by GNPs uptake through p38 MAPK signaling pathway (a), enhanced osteogenesis by hydroxyapatite-decorated GNPs by activation of Wnt/β-catenin signaling pathway (b), interactions of GNPs with primary osteoblasts and its gene stimulation for osteogenesis (c), and inhibition of osteoclast differentiation of bone marrow-derived macrophages by curcumin-loaded GNPs through RANKL-induced signaling pathways. Reprinted from Yi et al. [113], Wu et al. [180], Zhang et al. [108], and Heo et al. [32]
Paper: A review on gold nanoparticles as an innovative therapeutic cue in bone tissue engineering: Prospects and future clinical applications. Dae Hyeok Yang, et al. Mater Today Bio. 2024 Jun;26(NA). PMC10952045, F4
Pathway figure: Various molecular mechanism of the osteogenic and osteoclastogenic function through cellular uptake of GNPs and functionalized GNPs
